Uroporphyrin I (cpd03415) in ModelSEED biochemistry

formula C40H30N4O16, charge -8, mass 822.0; SMILES O=C([O-])CCC1=C(CC(=O)[O-])c2cc3[nH]c(cc4nc(cc5[nH]c(cc1n2)c(CC(=O)[O-])c5CCC(=O)[O-])C(CC(=O)[O-])=C4CCC(=O)[O-])c(CC(=O)[O-])c3CCC(=O)[O-]; InChIKey DAFUFNRZWDWXJP-JRHDEHKPSA-F

Synonyms: 2,7,12,17-porphinetetrapropionic acid

KEGG C05767; MetaCyc UROPORPHYRIN_I; ChEBI 167480; BiGG upp1

Formed in:
- UroporphyrinogenI + AH2 <=> 6 H+ + Uroporphyrin I + A (rxn06826)
- NADPH + UroporphyrinogenI <=> NADP + 7 H+ + Uroporphyrin I (rxn35411)
- H2O [inside] + ATP [inside] + Uroporphyrin I [inside] => ADP [inside] + Phosphate [inside] + H+ [inside] + Uroporphyrin I [outside] (rxn56163)